Organism: Mesorhizobium japonicum (strain LMG 29417 / CECT 9101 / MAFF 303099) (Mesorhizobium loti (strain MAFF 303099))

Sub-pathway: L-ornithine and N-acetyl-L-glutamate from L-glutamate and N(2)-acetyl-L-ornithine (cyclic)
Step 1 of 1: Arginine biosynthesis bifunctional protein ArgJ, gene argJ (mll3461), UniProt Q98G72, EC 2.3.1.35, 2.3.1.1
  N(2)-acetyl-L-ornithine + L-glutamate = N-acetyl-L-glutamate + L-ornithine [RHEA:15349]
  L-glutamate + acetyl-CoA = N-acetyl-L-glutamate + CoA + H(+) [RHEA:24292]
  Location: Cytoplasm
  Evidence for the pathway: by sequence model

Sub-pathway: N(2)-acetyl-L-ornithine from L-glutamate
Step 1 of 4: Arginine biosynthesis bifunctional protein ArgJ, gene argJ (mll3461), UniProt Q98G72, EC 2.3.1.35, 2.3.1.1
  N(2)-acetyl-L-ornithine + L-glutamate = N-acetyl-L-glutamate + L-ornithine [RHEA:15349]
  L-glutamate + acetyl-CoA = N-acetyl-L-glutamate + CoA + H(+) [RHEA:24292]
  Location: Cytoplasm
  Function: Catalyzes two activities which are involved in the cyclic version of arginine biosynthesis: the synthesis of N-acetylglutamate from glutamate and acetyl-CoA as the acetyl donor, and of ornithine by transacetylation between N(2)-acetylornithine and glutamate.
  Evidence for the pathway: by sequence model
Step 2 of 4: Acetylglutamate kinase, gene argB (mlr4826), UniProt Q98D76, EC 2.7.2.8
  N-acetyl-L-glutamate + ATP = N-acetyl-L-glutamyl 5-phosphate + ADP [RHEA:14629]
  Location: Cytoplasm
  Function: Catalyzes the ATP-dependent phosphorylation of N-acetyl-L-glutamate.
  Evidence for the pathway: by sequence model
Step 3 of 4: N-acetyl-gamma-glutamyl-phosphate reductase, gene argC (mll8452), UniProt Q982X3, EC 1.2.1.38
  N-acetyl-L-glutamate 5-semialdehyde + phosphate + NADP(+) = N-acetyl-L-glutamyl 5-phosphate + NADPH + H(+) [RHEA:21588]
  Location: Cytoplasm
  Function: Catalyzes the NADPH-dependent reduction of N-acetyl-5-glutamyl phosphate to yield N-acetyl-L-glutamate 5-semialdehyde.
  Evidence for the pathway: by sequence model
Step 4 of 4: Acetylornithine aminotransferase, gene argD (mlr5646), UniProt Q98BB7, EC 2.6.1.11
  N(2)-acetyl-L-ornithine + 2-oxoglutarate = N-acetyl-L-glutamate 5-semialdehyde + L-glutamate [RHEA:18049]
  Cofactors: pyridoxal 5'-phosphate
  Location: Cytoplasm
  Evidence for the pathway: by sequence model

Sub-pathway: carbamoyl phosphate from bicarbonate
Step 1 of 1: Carbamoyl phosphate synthase small chain, gene carA (mlr2489), UniProt Q98IA7, EC 6.3.5.5
  hydrogencarbonate + L-glutamine + 2 ATP + H2O = carbamoyl phosphate + L-glutamate + 2 ADP + phosphate + 2 H(+) [RHEA:18633]
  L-glutamine + H2O = L-glutamate + NH4(+) [RHEA:15889]
  Evidence for the pathway: by sequence model
Step 1 of 1: Carbamoyl phosphate synthase large chain, gene carB (mlr2517), UniProt Q98I87, EC 6.3.4.16, 6.3.5.5
  hydrogencarbonate + L-glutamine + 2 ATP + H2O = carbamoyl phosphate + L-glutamate + 2 ADP + phosphate + 2 H(+) [RHEA:18633]
  hydrogencarbonate + NH4(+) + 2 ATP = carbamoyl phosphate + 2 ADP + phosphate + 2 H(+) [RHEA:18029]
  Cofactors: Mg(2+), Mn(2+)
  Evidence for the pathway: by sequence model

Sub-pathway: L-arginine from L-ornithine and carbamoyl phosphate
Step 1 of 3: Ornithine carbamoyltransferase, gene argF (mlr5647), UniProt Q98BB6, EC 2.1.3.3
  carbamoyl phosphate + L-ornithine = L-citrulline + phosphate + H(+) [RHEA:19513]
  Location: Cytoplasm
  Function: Reversibly catalyzes the transfer of the carbamoyl group from carbamoyl phosphate (CP) to the N(epsilon) atom of ornithine (ORN) to produce L-citrulline.
  Evidence for the pathway: by sequence model
Step 2 of 3: Argininosuccinate synthase, gene argG (mlr4366), UniProt Q98E81, EC 6.3.4.5
  L-citrulline + L-aspartate + ATP = 2-(N(omega)-L-arginino)succinate + AMP + diphosphate + H(+) [RHEA:10932]
  Location: Cytoplasm
  Evidence for the pathway: by sequence model
Step 3 of 3: Argininosuccinate lyase 1, gene argH1 (mlr3506), UniProt Q98G36, EC 4.3.2.1
  2-(N(omega)-L-arginino)succinate = fumarate + L-arginine [RHEA:24020]
  Location: Cytoplasm
  Evidence for the pathway: by sequence model
Step 3 of 3: Argininosuccinate lyase 2, gene argH2 (mll9226), UniProt Q981V0, EC 4.3.2.1
  2-(N(omega)-L-arginino)succinate = fumarate + L-arginine [RHEA:24020]
  Location: Cytoplasm

Pathway: L-arginine biosynthesis (amino-acid biosynthesis) in Mesorhizobium japonicum (strain LMG 29417 / CECT 9101 / MAFF 303099) (Mesorhizobium loti (strain MAFF 303099)).
